Pathway: tricarboxylic acid cycle
Organism: Teredinibacter turnerae (strain ATCC 39867 / T7901)

Class: Carbohydrate metabolism

Sub-pathway: succinate from succinyl-CoA (ligase route)
Step 1 of 1: Succinate--CoA ligase [ADP-forming] subunit beta, gene sucC (TERTU_2519), UniProt C5BL83, EC 6.2.1.5
  succinyl-CoA + ADP + phosphate => succinate + ATP + CoA [RHEA:17661]
  succinyl-CoA + GDP + phosphate => GTP + succinate + CoA [RHEA:22120]
  Cofactors: Mg(2+)
  Function: Succinyl-CoA synthetase functions in the citric acid cycle (TCA), coupling the hydrolysis of succinyl-CoA to the synthesis of either ATP or GTP and thus represents the only step of substrate-level phosphorylation in the TCA. The beta subunit provides nucleotide specificity of the enzyme and binds the substrate succinate, while the binding sites for coenzyme A and phosphate are found in the alpha subunit.
  Evidence for the pathway: by sequence model
